OptFlux repository model iCY1106: Xenobiotics Biodegradation and Metabolism
Organism: an organism that the file does not name
47 reactions and 20 genes.

reaction | equation | compartment | EC | gene rule | PMID
Oxidoreductases | oxygen + 2 Bis(4-hydroxyphenyl)methane → 2 Bis(4-hydroxyphenyl)methanol | cytoplasm | 1.14.-.- | (MA-139-92) or (MA-213-430) | -
unknown | Bis(4-hydroxyphenyl)methanol → 2 H+ + 4,4'-Dihydroxybenzophenone | cytoplasm | 1.1.-.- | - | -
Oxidoreductases | oxygen + 2 4,4'-Dihydroxybenzophenone ⇌ 2 4-Hydroxyphenyl-4-hydroxybenzoate | cytoplasm | 1.14.-.- | (MA-139-92) or (MA-213-430) | -
Oxidoreductases | 3 H+ + oxygen + 4-Nitrocatechol → water + nitrite + Benzene-1,2,4-triol | cytoplasm | 1.14.-.- | (MA-139-92) or (MA-213-430) | -
Oxidoreductases | H+ + NADH + oxygen + Bisphenol A → water + nad+ + 1,2-Bis(4-hydroxyphenyl)-2-propanol | cytoplasm | 1.14.-.- | (MA-139-92) or (MA-213-430) | -
Sterigmatocystin biosynthesis monooxygenase | H+ + NADPH + oxygen + averantin → water + nicotinamide adenine dinucleotide phosphate + (1'S,5'R)-hydroxyaverantin | cytoplasm | 1.14.-.- | (MA-139-92) or (MA-213-430) | -
Oxidoreductases | nad+ + water + 1-Naphthaldehyde → NADH + 2 H+ + 1-Naphthoic acid | mitochondrion | 1.2.1.- | MA-090-248 | -
Oxidoreductases | nad+ + water + 2-Naphthaldehyde → NADH + H+ + 2-Naphthoic acid | mitochondrion | 1.2.1.- | MA-090-248 | -
Oxidoreductases | nad+ + water + 4-Hydroxymethylsalicylaldehyde → NADH + H+ + 4-Hydroxymethylsalicylate | mitochondrion | 1.2.1.- | MA-090-248 | -
aldehyde dehydrogenase [NAD(P)[m] +] | nad+ + water + Aldophosphamide → NADH + H+ + Carboxyphosphamide | mitochondrion | 1.2.1.5 | MA-320-50 | -
aldehyde dehydrogenase [NAD(P)[m] +] | nicotinamide adenine dinucleotide phosphate + water + Aldophosphamide → NADPH + H+ + Carboxyphosphamide | mitochondrion | 1.2.1.5 | MA-320-50 | -
aldehyde dehydrogenase [NAD(P)[m] +] | nad+ + Chloral hydrate → NADH + H+ + Trichloroacetate | mitochondrion | 1.2.1.5 | MA-320-50 | -
aryldialkylphosphatase | water + Parathion ⇌ 4-Nitrophenol + Diethylthiophosphoric acid | mitochondrion | 3.1.8.1 | MA-055-229 | -
no ec | water + Diethylthiophosphoric acid → hydrogen sulfide + Diethylphosphoric acid | mitochondrion | - | - | -
aryldialkylphosphatase | water + Paraoxon → 4-Nitrophenol + Diethylphosphoric acid | mitochondrion | 3.1.8.1 | MA-055-229 | -
glutathione transferase | glutathione + 2-Bromoacetaldehyde ⇌ S-(Formylmethyl)glutathione + Hydrobromic acid | extracellular | 2.5.1.18 | MA-184-358 | -
glutathione transferase | 2 H+ + glutathione + 1,2-Dibromoethane ⇌ 2 Hydrobromic acid + Glutathione episulfonium ion | extracellular | 2.5.1.18 | MA-184-358 | -
glutathione transferase | glutathione + Aflatoxin B1-exo-8,9-epoxide ⇌ Aflatoxin B1exo-8,9-epoxide-GSH | extracellular | 2.5.1.18 | MA-184-358 | -
glutathione transferase | glutathione + Aldophosphamide ⇌ water + 4-Glutathionyl cyclophosphamide | extracellular | 2.5.1.18 | MA-184-358 | -
glutathione transferase | glutathione + Bromobenzene-2,3-oxide ⇌ 2,3-Dihydro-2-S-glutathionyl-3-hydroxy bromobenzene | extracellular | 2.5.1.18 | MA-184-358 | -
glutathione transferase | glutathione + Bromobenzene-3,4-oxide ⇌ 3,4-Dihydro-3-hydroxy-4-S-glutathionyl bromobenzene | extracellular | 2.5.1.18 | MA-184-358 | -
glutathione transferase | glutathione + Benzopyrene-4,5-oxide ⇌ 4,5-Dihydro-4-hydroxy-5-S-glutathionyl-benzopyrene | extracellular | 2.5.1.18 | MA-184-358 | -
glutathione transferase | glutathione + Benzopyrene-7,8-diol ⇌ water + 7,8-Dihydro-7-hydroxy-8-S-glutathionyl-benzopyrene | extracellular | 2.5.1.18 | MA-184-358 | -
glutathione transferase | glutathione + 2,2-Dichloroacetaldehyde ⇌ S-(2,2-Dichloro-1-hydroxy)ethyl glutathione | extracellular | 2.5.1.18 | MA-184-358 | -
glutathione transferase | glutathione + (1S,2R)-Naphthalene 1,2-oxide ⇌ (1R)-Glutathionyl-(2R)-hydroxy-1,2-dihydronaphthalene | extracellular | 2.5.1.18 | MA-184-358 | -
glutathione transferase | glutathione + (1S,2R)-Naphthalene 1,2-oxide ⇌ (1S)-Hydroxy-(2S)-glutathionyl-1,2-dihydronaphthalene | extracellular | 2.5.1.18 | MA-184-358 | -
aldehyde dehydrogenase [NAD(P)[c] +] | nad+ + water + 3-Carbamoyl-2-phenylpropionaldehyde → NADH + H+ + 3-Carbamoyl-2-phenylpropionic acid | mitochondrion | 1.2.1.5 | MA-320-50 | -
IMP dehydrogenase | water + 6-Mercaptopurine ribonucleoside triphosphate ⇌ H+ + diphosphate + 6-Thioinosine-5'-monophosphate | cytoplasm | 1.1.1.205, 3.6.1.19 | (MA-213-65) or (MA-326-43) | -
hypoxanthine phosphoribosyltransferase | 5-phospho-alpha-d-ribose 1-diphosphate + 6-Mercaptopurine ⇌ diphosphate + 6-Thioinosine-5'-monophosphate | cytoplasm | 2.4.2.8 | MA-090-8 | -
salicylate 4-monooxygenase | 2 H+ + NADH + oxygen + 1-Hydroxy-2-naphthoate → water + nad+ + carbon dioxide + Naphthalene-1,2-diol | cytoplasm | 1.14.13.1 | MA-072-271 | -
salicylate 1-monooxygenase | H+ + NADH + oxygen + 3-methylsalicylic acid → water + nad+ + carbon dioxide + 2,3-Dihydroxytoluene | cytoplasm | 1.14.13.1 | MA-072-271 | -
salicylate 3-monooxygenase | H+ + NADH + oxygen + 4-Hydroxymethylsalicylate → water + nad+ + carbon dioxide + 4-Hydroxymethylcatechol | cytoplasm | 1.14.13.1 | MA-072-271 | -
salicylate 2-monooxygenase | H+ + NADH + oxygen + 4-Methylsalicylate → water + nad+ + carbon dioxide + 4-Methylcatechol | cytoplasm | 1.14.13.1 | MA-072-271 | -
salicylate hydroxylase | water + nicotinamide adenine dinucleotide phosphate + carbon dioxide + catechol ⇌ 2 H+ + NADPH + oxygen + salicylate | cytoplasm | 1.14.13.1 | MA-072-271 | -
dimethylaniline monooxygenase | H+ + NADPH + oxygen + Tamoxifen → water + nicotinamide adenine dinucleotide phosphate + Tamoxifen N-oxide | cytoplasm | 1.14.13.8 | MA-073-253 | -
dimethylaniline monooxygenase | H+ + oxygen + Tamoxifen + NADPH → water + Tamoxifen N-oxide + nicotinamide adenine dinucleotide phosphate | peroxisome | 1.14.13.8 | MA-073-253 | -
xanthine oxidase | 2 water + 2 oxygen + 6-Mercaptopurine ⇌ 2 hydrogen peroxide + 6-Thiourate | cytoplasm | 1.17.3.2 | MA-326-86 | -
aldehyde dehydrogenase (NAD[c] +) | water + trans-3-Chloroallyl aldehyde ⇌ 2 H+ + trans-3-Chloroacrylic acid | cytoplasm | 1.2.1.3 | (MA-073-414) or (MA-115-3) or (MA-090-227) or (MA-173-218) | -
aldehyde dehydrogenase (NAD[c] +) | water + trans-3-Chloroallyl aldehyde ⇌ 2 H+ + trans-3-Chloroacrylic acid | mitochondrion | 1.2.1.3 | (MA-173-218) or (MA-184-103) | -
aldehyde dehydrogenase [NAD(P)[c] +] | water + nad+ + 3-Carbamoyl-2-phenylpropionaldehyde → H+ + NADH + 3-Carbamoyl-2-phenylpropionic acid | cytoplasm | 1.2.1.5 | MA-320-50 | -
aldehyde dehydrogenase [NAD(P)[c] +] | water + nad+ + Aldophosphamide → H+ + NADH + Carboxyphosphamide | cytoplasm | 1.2.1.5 | MA-320-50 | -
aldehyde dehydrogenase [NAD(P)[c] +] | water + nicotinamide adenine dinucleotide phosphate + Aldophosphamide → H+ + NADPH + Carboxyphosphamide | cytoplasm | 1.2.1.5 | MA-320-50 | -
aldehyde dehydrogenase [NAD(P)[c] +] | nad+ + Chloral hydrate → H+ + NADH + Trichloroacetate | cytoplasm | 1.2.1.5 | MA-320-50 | -
enoyl-CoA hydratase | (S)-3-Hydroxybutanoyl-CoA ⇌ water + crotonoyl-coa | cytoplasm | 4.2.1.17 | MA-139-12 | -
Oxidoreductases | NADH + H+ + oxygen + 2-Methylnaphthalene → nad+ + water + (2-Naphthyl)methanol | mitochondrion | 1.14.13.- | MA-334-200 | -
Aflatoxins biosynthesis;1,3,6,8-tetra hydroxy naphthalene reductase | H+ + NADPH + versicolorin A → nicotinamide adenine dinucleotide phosphate + 6-demethylsterigmatocystin | cytoplasm | 1.1.-.- | MA-067-28 | -
Aflatoxins biosynthesis;1,3,6,8-tetra hydroxy naphthalene reductase | H+ + NADPH + versicolorin B → water + nicotinamide adenine dinucleotide phosphate + dihydrodemethylsterigmatocystin | cytoplasm | 1.1.-.- | MA-067-28 | -

Genes: MA-139-92, MA-213-430, MA-090-248, MA-320-50, MA-055-229, MA-184-358, MA-213-65, MA-326-43, MA-072-271, MA-073-253, MA-326-86, MA-073-414, MA-115-3, MA-090-227, MA-173-218, MA-184-103, MA-090-8, MA-139-12, MA-334-200, MA-067-28